RHEA:50800: prostaglandin A2 + glutathione = prostaglandin A2-S-(S)-glutathione

Left side:
- prostaglandin A2 [prostaglandin A2(1−)]: CHEBI:133370; formula C20H29O4, charge -1; SMILES CCCCC[C@H](O)/C=C/[C@H]1C=CC(=O)[C@@H]1C/C=C\CCCC(=O)[O-]
- glutathione [glutathionate(1−)]: CHEBI:57925; formula C10H16N3O6S, charge -1; SMILES [NH3+][C@@H](CCC(=O)N[C@@H](CS)C(=O)NCC(=O)[O-])C(=O)[O-]
Right side:
- prostaglandin A2-S-(S)-glutathione [(S)-PGA2-S-glutathione conjugate(2−)]: CHEBI:133769; formula C30H45N3O10S, charge -2; SMILES CCCCC[C@H](O)/C=C/[C@H]1[C@@H](SC[C@H](NC(=O)CC[C@H]([NH3+])C(=O)[O-])C(=O)NCC(=O)[O-])CC(=O)[C@@H]1C/C=C\CCCC(=O)[O-]
Reaction SMILES (left to right): CCCCC[C@H](O)/C=C/[C@H]1C=CC(=O)[C@@H]1C/C=C\CCCC(=O)[O-].[NH3+][C@@H](CCC(=O)N[C@@H](CS)C(=O)NCC(=O)[O-])C(=O)[O-]>>CCCCC[C@H](O)/C=C/[C@H]1[C@@H](SC[C@H](NC(=O)CC[C@H]([NH3+])C(=O)[O-])C(=O)NCC(=O)[O-])CC(=O)[C@@H]1C/C=C\CCCC(=O)[O-]
Status: approved, chemically balanced.

Enzymes curated in Swiss-Prot (17 proteins, 13 organisms):
- Homo sapiens (Human): GSTP1, Glutathione S-transferase P (P09211; physiological direction left-to-right; experimental; PMID:9084911); GSTM1, Glutathione S-transferase Mu 1 (P09488; physiological direction left-to-right; experimental; PMID:9084911)
- Bos taurus (Bovine): GSTP1, Glutathione S-transferase P (P28801; physiological direction left-to-right; by similarity); GSTM1, Glutathione S-transferase Mu 1 (Q9N0V4; physiological direction left-to-right; by similarity)
- Capra hircus (Goat): GSTP1, Glutathione S-transferase P (Q9TTY8; physiological direction left-to-right; by similarity)
- Cavia porcellus (Guinea pig): GSTM1, Glutathione S-transferase B (P16413; physiological direction left-to-right; by similarity)
- Cricetulus longicaudatus (Long-tailed dwarf hamster): GSTP1, Glutathione S-transferase P (P46424; physiological direction left-to-right; by similarity)
- Macaca fascicularis (Crab-eating macaque) (Cynomolgus monkey): GSTM1, Glutathione S-transferase Mu 1 (Q9TSM5; physiological direction left-to-right; by similarity)
- Macaca mulatta (Rhesus macaque): GSTP1, Glutathione S-transferase P (Q28514; physiological direction left-to-right; by similarity)
- Mesocricetus auratus (Golden hamster): GSTP1, Glutathione S-transferase P (Q60550; physiological direction left-to-right; by similarity)
- Mus musculus (Mouse): Gstm1, Glutathione S-transferase Mu 1 (P10649; physiological direction left-to-right; by similarity); Gstp1, Glutathione S-transferase P 1 (P19157; physiological direction left-to-right; by similarity)
- Nothocricetulus migratorius (Gray dwarf hamster) (Cricetulus migratorius): GSTP1, Glutathione S-transferase P (P47954; physiological direction left-to-right; by similarity)
- Pongo abelii (Sumatran orangutan) (Pongo pygmaeus abelii): GSTP1, Glutathione S-transferase P (Q5R8R5; physiological direction left-to-right; by similarity)
- Rattus norvegicus (Rat): Gstm1, Glutathione S-transferase Mu 1 (P04905; physiological direction left-to-right; by similarity); Gstp1, Glutathione S-transferase P (P04906; physiological direction left-to-right; by similarity)
- Sus scrofa (Pig): GSTP1, Glutathione S-transferase P (P80031; physiological direction left-to-right; by similarity)

Literature: PMID:9084911
